SETD1B: pathway-derived functional interactions
Reactome functional interaction network. Organism: Homo sapiens.

- SETD1B is acted on by [activation] ATF7IP, SETDB1.
- SETD1B is functionally linked, without direction, to [same complex, shared input] ASH2L, BOD1, CXXC1, DPY30, RBBP5, WDR5, WDR82.